A KEGG ortholog group

[Pathways]
- Photosynthesis - antenna proteins (map00196)
- Metabolic pathways (map01100)

[Functional classification]
- KEGG Orthology (KO) > Brite Hierarchies > Protein families: metabolism > Photosynthesis proteins
- Photosynthesis proteins > Antenna proteins > Light-harvesting chlorophyll-protein complex (LHC) - Plant, Green alga [OT] > LHCII

The ortholog described above: light-harvesting complex II chlorophyll a/b binding protein 7
KEGG ortholog K14172
Symbol: LHCB7

[Genes in model organisms]
- Arabidopsis thaliana (thale cress): AT1G76570
- Oryza sativa japonica (Japanese rice): 4346649

[References]
- Peterson RB and Schultes NP. Light-harvesting complex B7 shifts the irradiance response of photosynthetic light-harvesting regulation in leaves of Arabidopsis thaliana. J Plant Physiol 171:311-8 (2014) doi:10.1016/j.jplph.2013.09.007
